Plant Oils
Canis lupus familiaris, Comparative Toxicogenomics Database, MeSH D010938

Effects on cell and tissue processes:
- Plant Oils affects cell growth, in Bone Marrow, Mesoderm, Enterocytes, Cells, Cultured (PMID 25976427)
- Plant Oils affects cell growth, in Bone Marrow, Mesoderm, Stem Cells, Cells, Cultured (PMID 25976427)
